Kervizic2008_Cholesterol_SREBP (BioModels MODEL0568648427)

Publication: PMID 19025648

Model of cholesterol regulation (with Boolean Formulae) (2008)
This model is described in
Dynamical modeling of the cholesterol regulatory pathway with Boolean networks ; Gwenael Kervizic and Laurent Corcos, BMC Systems Biology 2008, 2:99 doi: 10.1186/1752-0509-2-99
Abstract:
Background: Qualitative dynamics of small gene regulatory networks have been studied in quite some details both with synchronous and asynchronous analysis. However, both methods have their drawbacks: synchronous analysis leads to spurious attractors and asynchronous analysis lacks computational efficiency, which is a problem to simulate large networks. We addressed this question through the analysis of a major biosynthesis pathway. Indeed the cholesterol synthesis pathway plays a pivotal role in dislypidemia and, ultimately, in cancer through intermediates such as mevalonate, farnesyl pyrophosphate and geranyl geranyl pyrophosphate, but no dynamic model of this pathway has been proposed until now.
Results: We set up a computational framework to dynamically analyze large biological networks. This framework associates a classical and computationally efficient synchronous Boolean analysis with a newly introduced method based on Markov chains, which identifies spurious cycles among the results of the synchronous simulation. Based on this method, we present here the results of the analysis of the cholesterol biosynthesis pathway and its physiological regulation by the Sterol Response Element Binding Proteins (SREBPs), as well as the modeling of the action of statins, inhibitor drugs, on this pathway. The in silico experiments show the blockade of the cholesterol endogenous synthesis by statins and its regulation by SREPBs, in full agreement with the known biochemical features of the pathway.
Conclusion: We believe that the method described here to identify spurious cycles opens new routes to compute large and biologically relevant models, thanks to the computational efficiency of synchronous simulation. Furthermore, to the best of our knowledge, we present here the first dynamic systems biology model of the human cholesterol pathway and several of its key regulatory control elements, hoping it would provide a good basis to perform in silico experiments and confront the resulting properties with published and experimental data. The model of the cholesterol pathway and its regulation, along with Boolean formulae used for simulation are available on our web site http://Bioinformaticsu613.free.fr . Graphical results of the simulation are also shown online. The SBML model is available in the BioModels database (http://www.ebi.ac.uk/biomodels/).

Compartments: Cytoplasm; Nucleus; Golgi

Species
- SREBP_SCAP: symbol s0; in Golgi; initial 0
- pSREBP: symbol s1; in Golgi; initial 0
- mSREBP: symbol s2; in Golgi; initial 0
- HMG_CoA_Synthase_gene: symbol s3; in Nucleus; initial 0
- HMG_CoA_Synthase_RNA: symbol s4; in Nucleus; initial 0
- HMG_CoA_Synthase: symbol s5; in Cytoplasm; initial 0
- HMG_CoA_Reductase_gene: symbol s6; in Nucleus; initial 0
- HMG_CoA_Reductase_RNA: symbol s7; in Nucleus; initial 0
- HMG_CoA_Reductase: symbol s8; in Cytoplasm; initial 0
- FPP_Synthase_gene: symbol s9; in Nucleus; initial 0
- FPP_Synthase_RNA: symbol s10; in Nucleus; initial 0
- FPP_Synthase: symbol s11; in Cytoplasm; initial 0
- Acetyl_CoA_C_acetyltransferase_gene: symbol s12; in Nucleus; initial 0
- Acetyl_CoA_C_acetyltransferase_RNA: symbol s13; in Nucleus; initial 0
- Acetyl_CoA_C_acetyltransferase: symbol s14; in Cytoplasm; initial 0
- Cyp51_gene: symbol s15; in Nucleus; initial 0
- Cyp51_RNA: symbol s16; in Nucleus; initial 0
- Cyp51: symbol s17; in Cytoplasm; initial 0
- Acetyl_CoA: symbol s18; in Cytoplasm; initial 0
- Acetoacetyl_CoA: symbol s19; in Cytoplasm; initial 0
- HMG_CoA: symbol s20; in Cytoplasm; initial 0
- Mevalonic_Acid: symbol s21; in Cytoplasm; initial 0
- Mevalonyl_pyrophosphate: symbol s22; in Cytoplasm; initial 0
- Isopentenyl_pyrophosphate: symbol s23; in Cytoplasm; initial 0
- Dimethyl_allyl_pyrophosphate: symbol s24; in Cytoplasm; initial 0
- Geranyl_pyrophosphate: symbol s25; in Cytoplasm; initial 0
- Farnesyl_pyrophosphate: symbol s26; in Cytoplasm; initial 0
- Squalene: symbol s27; in Cytoplasm; initial 0
- Lanosterol: symbol s28; in Cytoplasm; initial 0
- Desmosterol: symbol s29; in Cytoplasm; initial 0
- Septdehydrocholesterol: symbol s30; in Cytoplasm; initial 0
- Cholesterol: symbol s31; in Cytoplasm; initial 0
- Statins: symbol s32; in Cytoplasm; initial 0

Reactions
1. re0: Cholesterol => SREBP_SCAP
2. re1: SREBP_SCAP => pSREBP
3. re2: pSREBP => mSREBP
4. re3: mSREBP => HMG_CoA_Synthase_gene
5. re4: HMG_CoA_Synthase_gene => HMG_CoA_Synthase_RNA
6. re5: HMG_CoA_Synthase_RNA => HMG_CoA_Synthase
7. re6: mSREBP => HMG_CoA_Reductase_gene
8. re7: HMG_CoA_Reductase_gene => HMG_CoA_Reductase_RNA
9. re8: HMG_CoA_Reductase_RNA + Statins => HMG_CoA_Reductase
10. re9: mSREBP => FPP_Synthase_gene
11. re10: FPP_Synthase_gene => FPP_Synthase_RNA
12. re11: FPP_Synthase_RNA => FPP_Synthase
13. re12: mSREBP => Acetyl_CoA_C_acetyltransferase_gene
14. re13: Acetyl_CoA_C_acetyltransferase_gene => Acetyl_CoA_C_acetyltransferase_RNA
15. re14: Acetyl_CoA_C_acetyltransferase_RNA => Acetyl_CoA_C_acetyltransferase
16. re15: mSREBP => Cyp51_gene
17. re16: Cyp51_gene => Cyp51_RNA
18. re17: Cyp51_RNA => Cyp51
19. re18: Acetyl_CoA => Acetyl_CoA
20. re19: Acetyl_CoA + Acetyl_CoA_C_acetyltransferase => Acetoacetyl_CoA
21. re20: Acetoacetyl_CoA + HMG_CoA_Synthase + Acetyl_CoA => HMG_CoA
22. re21: HMG_CoA + HMG_CoA_Reductase => Mevalonic_Acid
23. re22: Mevalonic_Acid => Mevalonyl_pyrophosphate
24. re23: Mevalonyl_pyrophosphate => Isopentenyl_pyrophosphate
25. re24: Isopentenyl_pyrophosphate => Dimethyl_allyl_pyrophosphate
26. re25: Isopentenyl_pyrophosphate + Dimethyl_allyl_pyrophosphate => Geranyl_pyrophosphate
27. re26: Geranyl_pyrophosphate + FPP_Synthase => Farnesyl_pyrophosphate
28. re27: Farnesyl_pyrophosphate => Squalene
29. re28: Squalene => Lanosterol
30. re29: Lanosterol => Desmosterol
31. re30: Lanosterol => Septdehydrocholesterol
32. re31: Desmosterol + Septdehydrocholesterol => Cholesterol
33. re32: Statins => Statins